O1a-O2b:*-P1b:C1y-C1y; P1b-P1b:O2c+*-*+O2b:O1c+O1c+O2b-O1c+O1c+O2b
KEGG reaction class RC03332 (atom-type changes at the reaction centre, the different atoms and the matched atoms)

Substrate-product pairs:
* 2'-Deoxy-5-hydroxymethylcytidine-5'-triphosphate / 5-Hydroxymethylcytosine in DNA

Reactions:
* 2'-Deoxy-5-hydroxymethylcytidine-5'-triphosphate <=> 5-Hydroxymethylcytosine in DNA (R11029)

Orthologs:
* Straboviridae DNA polymerase [EC:2.7.7.7] (K18942)
